Organism: Pseudomonas aeruginosa PAO1
Source: PAMDB

Proteins
2-oxoglutarate dehydrogenase E1 component (sucA, PA1585); Acetyl-CoA acetyltransferase (atoB, PA2001); Dihydrolipoyllysine-residue succinyltransferase component of 2-oxoglutarate dehydrogenase complex (sucB, PA1586); Fatty acid oxidation complex subunit alpha (fadB, PA3014)

Metabolites
Acetic acid; Acetoacetyl-CoA; Acetyl-CoA; Cadaverine; Carbon dioxide; Carnitine; Coenzyme A; Crotonoyl-CoA; Enzyme N6-(dihydrolipoyl)lysine; Glutaryl-CoA; Glycine; L-Lysine; Oxoadipic acid; Succinyl-CoA; Water; alpha-Ketoglutarate

Pathway: Lysine degradation (pae00310)